DOCOSAPENTAENOYL-2-ENOYL-ACP (cpd26915) in ModelSEED biochemistry

formula C36H56N3O9PR2S, charge 0; SMILES *[NH2+][C@@H](COP(=O)([O-])OCC(C)(C)[C@@H](O)C(=O)NCCC(=O)NCCSC(=O)/C=C/CCC/C=C\C/C=C/C/C=C/C/C=C/C/C=C\CC)C(*)=O

Synonyms: docosapentaenoyl-2-enoyl [acp]

MetaCyc DOCOSAPENTAENOYL-2-ENOYL-ACP

Formed in:
- 3-HYDROXY-DOCOSAPENTAENOYL-ACP <=> H2O + DOCOSAPENTAENOYL-2-ENOYL-ACP (rxn23311, EC 4.2.1.-)
Consumed in:
- NADH + H+ + DOCOSAPENTAENOYL-2-ENOYL-ACP <=> NAD + DOCOSAPENTAENOYL-ACP (rxn23314, EC 1.3.1.-)